EC 1.14.13.127: 3-(3-hydroxyphenyl)propanoate hydroxylase (BRENDA)
Synonyms: 3-(3-hydroxyphenyl)propionate hydroxylase, 3HPP hydroxylase, MhpA
BRENDA pathways: 3-phenylpropionate degradation
KEGG pathways: Microbial metabolism in diverse environments; Phenylalanine metabolism
MetaCyc pathways: 3-phenylpropanoate and 3-(3-hydroxyphenyl)propanoate degradation to 2-hydroxypentadienoate; cinnamate and 3-hydroxycinnamate degradation to 2-hydroxypentadienoate

Burlingame, R.; Chapmen, P.J. Catabolism of phenylpropionic acid and its 3-hydroxy-derivative by Escherichia coli (1983), J. Bacteriol., 155, 113-121.
Organisms: Escherichia coli, Escherichia coli KK334
Substrates and products: 3-(3-hydroxyphenyl)propanoate + NADH + H+ + O2 -> 3-(2,3-dihydroxyphenyl)propanoate + NAD+ + H2O [Escherichia coli, Escherichia coli KK334]
Cofactors: NADH [Escherichia coli]

Burlingame, R.P.; Wyman, L.; Chapman, P.J. Isolation and characterization of Escherichia coli mutants defective for phenylpropionate degradation (1986), J. Bacteriol., 168, 55-64.
Organisms: no activity in Escherichia coli, no activity in Escherichia coli LW279, no activity in Escherichia coli LW303

Diaz, E.; Ferrandez, A.; Garcia, J.L. Characterization of the hca cluster encoding the dioxygenolytic pathway for initial catabolism of 3-phenylpropionic acid in Escherichia coli K-12 (1998), J. Bacteriol., 180, 2915-2923.
Organisms: Escherichia coli
Substrates and products: 3-(3-hydroxyphenyl)propanoate + NADH + H+ + O2 -> 3-(2,3-dihydroxyphenyl)propanoate + NAD+ + H2O
Cofactors: NADH
Expression: up-regulated (growth with 3HCI induces the synthesis of enzyme MhpA)
Names used: 3-(3-hydroxyphenyl)propionate hydroxylase; MhpA

Ferrandez, A.; Garcia, J.L.; Diaz, E. Genetic characterization and expression in heterologous hosts of the 3-(3-hydroxyphenyl)propionate catabolic pathway of Escherichia coli K-12 (1997), J. Bacteriol., 179, 2573-2581.
Organisms: Escherichia coli
Substrates and products: 3-(3-hydroxyphenyl)propanoate + NADH + H+ + O2 -> 3-(2,3-dihydroxyphenyl)propanoate + NAD+ + H2O; MhpA does not oxidize melilotate
Cofactors: NADH
Molecular weight: 62050 Da (calculated from amino acid sequence)
Names used: 3-(3-hydroxyphenyl)propionate hydroxylase; MhpA

Arai, H.; Yamamoto, T.; Ohishi, T.; Shimizu, T.; Nakata, T.; Kudo, T. Genetic organization and characteristics of the 3-(3-hydroxyphenyl)propionic acid degradation pathway of Comamonas testosteroni TA441 (1999), Microbiology, 145, 2813-2820.
Organisms: Comamonas testosteroni, Comamonas testosteroni TA441
Substrates and products: 3-(3-hydroxyphenyl)propanoate + NADH + H+ + O2 => 3-(2,3-dihydroxyphenyl)propanoate + NAD+ + H2O [Comamonas testosteroni, Comamonas testosteroni TA441]
Cofactors: flavin [Comamonas testosteroni]; NADH [Comamonas testosteroni]
Names used: 3HPP hydroxylase [Comamonas testosteroni]; MhpA [Comamonas testosteroni]

Xu, Y.; Zhou, N.Y. MhpA is a hydroxylase catalyzing the initial reaction of 3-(3-hydroxyphenyl)propionate catabolism in Escherichia coli K-12 (2020), Appl. Environ. Microbiol., 86, e02385-19 .
Organisms: Escherichia coli, Escherichia coli W3110
Protein: mhpA (P77397) [Escherichia coli, Escherichia coli W3110]
Natural substrates and products: 3-(3-hydroxyphenyl)propanoate + NADH + H+ + O2 -> 3-(2,3-dihydroxyphenyl)propanoate + H2O + NAD+ [Escherichia coli, Escherichia coli W3110]
Substrates and products: 3-(3-hydroxyphenyl)propanoate + NADPH + H+ + O2 -> 3-(2,3-dihydroxyphenyl)propanoate + H2O + NADP+ [Escherichia coli, Escherichia coli W3110]; substrate and product identification by mass spectrometry [Escherichia coli, Escherichia coli W3110]
Cofactors: FAD (tightly bound to the enzyme, a FAD-binding domain is located in the N-terminus) [Escherichia coli]; using NADH or NADPH as a cofactor, purified MhpAK-12 catalyzes the conversion of 3HPP to DHPP at a similar efficiency [Escherichia coli]; NADH [Escherichia coli]; NADPH [Escherichia coli]
KM: 0.381 mM for NADH (pH 7.4, 22°C, recombinant wild-type enzyme) [Escherichia coli]; 0.437 mM for NADPH (pH 7.4, 22°C, recombinant wild-type enzyme) [Escherichia coli]
kcat: 0.691 s-1 for NADH (pH 7.4, 22°C, recombinant wild-type enzyme) [Escherichia coli]; 0.736 s-1 for NADPH (pH 7.4, 22°C, recombinant wild-type enzyme) [Escherichia coli]
kcat/KM: 1.684 mM-1 s-1 for NADPH (pH 7.4, 22°C, recombinant wild-type enzyme) [Escherichia coli]; 1.813 mM-1 s-1 for NADH (pH 7.4, 22°C, recombinant wild-type enzyme) [Escherichia coli]
Specific activity: 0.61 µmol/min/mg (purified recombinant enzyme, with cofactor NADPH, pH 7.4, 22°C) [Escherichia coli]; 0.94 µmol/min/mg (purified recombinant enzyme, with cofactor NADH, pH 7.4, 22°C) [Escherichia coli]
Function: evolution (MhpAK-12 and its putative homologues belong to taxa that are phylogenetically distant from functionally identified FAD-containing monooxygenases (hydroxylases)) [Escherichia coli]; malfunction (gene deletion and complementation showed that mhpA is vital for its growth on 3-(3-hydroxyphenyl)propanoate (3HPP), but the mhpA deletion strain is still able to grow on 3-(2,3-dihydroxyphenyl)propionate (DHPP), the hydroxylation product is transformed from 3HPP by MhpAK-12. MhpAK-12 has approximately an extra 150 residues at its C-terminus in comparison to its close homologues, but its truncated versions MhpAK-12_400 and MhpAK-12_480 (with 154 and 74 residues deleted from the C-terminus, respectively) both lose their activities) [Escherichia coli]; metabolism (proposed pathway for 3-(3-hydroxyphenyl)propanoate (3HPP) degradation by Escherichia coli strain K-12 via the meta pathway, together with the catabolic reactions catalyzed by the mhp gene products in vivo, overview) [Escherichia coli]; the 154 amino acid residues in the C-terminus of MhpAK-12 play an important role in its hydroxylation activity of the enzyme [Escherichia coli]
Variants: generation of truncated versions MhpAK-12_400 and MhpAK-12_480 (with 154 and 74 residues deleted from the C-terminus, respectively), the mutants both lose their activities [Escherichia coli]
Subunits: multimer (x * 61000, recombinant C-terminally His-tagged enzyme, SDS-PAGE) [Escherichia coli]
Molecular weight: 669000 Da (recombinant C-terminally His-tagged enzyme, gel filtration) [Escherichia coli]
pH optimum: 7.4 (assay at) [Escherichia coli]
Temperature optimum: 22 °C (assay at room temperature) [Escherichia coli]
Cloning: gene mhpA, genetic organization and comparison of the genetic organization of 3-(3-hydroxyphenyl)propanoate (3HPP) catabolic clusters, sequence comparisons and phylogenetic analysis and tree, enzyme expression analysis, recombinant overexpression of C-terminally His-tagged enzyme in Escherichia coli strain Rosetta(DE3)pLysS(pET-28a-mhpA) [Escherichia coli]
Purification: recombinant C-terminally His-tagged enzyme from Escherichia coli strain Rosetta(DE3)pLysS(pET-28a-mhpA) by nickel affinity chromatography [Escherichia coli]
Names used: 3HPP 2-hydroxylase [Escherichia coli]; MhpA [Escherichia coli]; MhpAK-12 [Escherichia coli]